Reaction: D-glucuronate + Chondroitin sulfate A (GalNAc4S-GlcA), degradation product 3 = Chondroitin sulfate A (GalNAc4S-GlcA), degradation product 2 + H2O
Not balanced or not checked.
Compounds:
- D-glucuronate (MNXM1105765; chebi:58720), C6H9O7, charge -1, SMILES O=C([O-])[C@H]1OC(O)[C@H](O)[C@@H](O)[C@@H]1O
- Chondroitin sulfate A (GalNAc4S-GlcA), degradation product 3 (MNXM8399; biggM:cs_a_deg3)
- Chondroitin sulfate A (GalNAc4S-GlcA), degradation product 2 (MNXM8398; biggM:cs_a_deg2)
- H2O (WATER; mnx:WATER), H2O, charge 0, SMILES [H]O[H]

The same reaction in each source database:
- BiGG: Chondroitin sulfate A (GalNAc4S-GlcA), degradation product 3 + D-Glucuronate = Chondroitin sulfate A (GalNAc4S-GlcA), degradation product 2 + H2O H2O

Names: Beta-glucuronidase, lysosomal

Source identifiers: BiGG GLCAASE4ly
MetaNetX MNXR100158
